Mycoplasma genitalium G37: enzymatic reactions outside pathways, no EC number (part 3 of 4)

Source: MgenCyc

Reactions (part 3 of 4):
- 2 L-Histidine [c] => water [c] + L-histidyl-L-histidine [c] (ProteinPolymerization_HIS)
   enzyme: Protein polymerization (His), encoded by 16S ribosomal rRNA (MGrrnA16S) + ribosomal protein S2 (MG_070) + ribosomal protein S12 (MG_087) + ribosomal protein S7 (MG_088) + ribosomal protein S6 (MG_090) + ribosomal protein S18 (MG_092) + ribosomal protein S10 (MG_150) + ribosomal protein S19 (MG_155) + ribosomal protein S3 (MG_157) + ribosomal protein S17 (MG_160) + ribosomal protein S14 (MG_164) + ribosomal protein S8 (MG_165) + ribosomal protein S5 (MG_168) + ribosomal protein S13 (MG_175) + MG_176 + ribosomal protein S4 (MG_311) + ribosomal protein S9 (MG_417) + ribosomal protein S15 (MG_424) + ribosomal protein S16 (MG_446) + 30S ribosomal protein S21 (MG_481) + ribosomal protein S20 (MG_522) + 23S ribosomal rRNA (MGrrnA23S) + 5S ribosomal rRNA (MGrrnA5S) + ribosomal protein L11 (MG_081) + ribosomal protein L1 (MG_082) + ribosomal protein L9 (MG_093) + ribosomal protein L3 (MG_151) + ribosomal protein L4/L1 family (MG_152) + ribosomal protein L23 (MG_153) + ribosomal protein L2 (MG_154) + ribosomal protein L22 (MG_156) + ribosomal protein L16 (MG_158) + ribosomal protein L29 (MG_159) + ribosomal protein L14 (MG_161) + ribosomal protein L24 (MG_162) + ribosomal protein L5 (MG_163) + ribosomal protein L6 (MG_166) + ribosomal protein L18 (MG_167) + ribosomal protein L15 (MG_169) + ribosomal protein L36 (MG_174) + ribosomal protein L17 (MG_178) + ribosomal protein L35 (MG_197) + ribosomal protein L20 (MG_198) + ribosomal protein L21 (MG_232) + ribosomal protein L27 (MG_234) + ribosomal protein L31 (MG_257) + ribosomal protein L33 (MG_325) + ribosomal protein L10 (MG_361) + ribosomal protein L7/L12 (MG_362) + ribosomal protein L32 (MG_363) + ribosomal protein L13 (MG_418) + ribosomal protein L28 (MG_426) + ribosomal protein L19 (MG_444) + ribosomal protein L34 (MG_466) + ribosomal protein L33 type 2 (MG_473); located in c
- 2 L-Isoleucine [c] => water [c] + L-isoleucyl-L-isoleucine [c] (ProteinPolymerization_ILE)
   enzyme: Protein polymerization (Ile), encoded by 16S ribosomal rRNA (MGrrnA16S) + ribosomal protein S2 (MG_070) + ribosomal protein S12 (MG_087) + ribosomal protein S7 (MG_088) + ribosomal protein S6 (MG_090) + ribosomal protein S18 (MG_092) + ribosomal protein S10 (MG_150) + ribosomal protein S19 (MG_155) + ribosomal protein S3 (MG_157) + ribosomal protein S17 (MG_160) + ribosomal protein S14 (MG_164) + ribosomal protein S8 (MG_165) + ribosomal protein S5 (MG_168) + ribosomal protein S13 (MG_175) + MG_176 + ribosomal protein S4 (MG_311) + ribosomal protein S9 (MG_417) + ribosomal protein S15 (MG_424) + ribosomal protein S16 (MG_446) + 30S ribosomal protein S21 (MG_481) + ribosomal protein S20 (MG_522) + 23S ribosomal rRNA (MGrrnA23S) + 5S ribosomal rRNA (MGrrnA5S) + ribosomal protein L11 (MG_081) + ribosomal protein L1 (MG_082) + ribosomal protein L9 (MG_093) + ribosomal protein L3 (MG_151) + ribosomal protein L4/L1 family (MG_152) + ribosomal protein L23 (MG_153) + ribosomal protein L2 (MG_154) + ribosomal protein L22 (MG_156) + ribosomal protein L16 (MG_158) + ribosomal protein L29 (MG_159) + ribosomal protein L14 (MG_161) + ribosomal protein L24 (MG_162) + ribosomal protein L5 (MG_163) + ribosomal protein L6 (MG_166) + ribosomal protein L18 (MG_167) + ribosomal protein L15 (MG_169) + ribosomal protein L36 (MG_174) + ribosomal protein L17 (MG_178) + ribosomal protein L35 (MG_197) + ribosomal protein L20 (MG_198) + ribosomal protein L21 (MG_232) + ribosomal protein L27 (MG_234) + ribosomal protein L31 (MG_257) + ribosomal protein L33 (MG_325) + ribosomal protein L10 (MG_361) + ribosomal protein L7/L12 (MG_362) + ribosomal protein L32 (MG_363) + ribosomal protein L13 (MG_418) + ribosomal protein L28 (MG_426) + ribosomal protein L19 (MG_444) + ribosomal protein L34 (MG_466) + ribosomal protein L33 type 2 (MG_473); located in c
- 2 L-Leucine [c] => water [c] + L-leucyl-L-leucine [c] (ProteinPolymerization_LEU)
   enzyme: Protein polymerization (Leu), encoded by 16S ribosomal rRNA (MGrrnA16S) + ribosomal protein S2 (MG_070) + ribosomal protein S12 (MG_087) + ribosomal protein S7 (MG_088) + ribosomal protein S6 (MG_090) + ribosomal protein S18 (MG_092) + ribosomal protein S10 (MG_150) + ribosomal protein S19 (MG_155) + ribosomal protein S3 (MG_157) + ribosomal protein S17 (MG_160) + ribosomal protein S14 (MG_164) + ribosomal protein S8 (MG_165) + ribosomal protein S5 (MG_168) + ribosomal protein S13 (MG_175) + MG_176 + ribosomal protein S4 (MG_311) + ribosomal protein S9 (MG_417) + ribosomal protein S15 (MG_424) + ribosomal protein S16 (MG_446) + 30S ribosomal protein S21 (MG_481) + ribosomal protein S20 (MG_522) + 23S ribosomal rRNA (MGrrnA23S) + 5S ribosomal rRNA (MGrrnA5S) + ribosomal protein L11 (MG_081) + ribosomal protein L1 (MG_082) + ribosomal protein L9 (MG_093) + ribosomal protein L3 (MG_151) + ribosomal protein L4/L1 family (MG_152) + ribosomal protein L23 (MG_153) + ribosomal protein L2 (MG_154) + ribosomal protein L22 (MG_156) + ribosomal protein L16 (MG_158) + ribosomal protein L29 (MG_159) + ribosomal protein L14 (MG_161) + ribosomal protein L24 (MG_162) + ribosomal protein L5 (MG_163) + ribosomal protein L6 (MG_166) + ribosomal protein L18 (MG_167) + ribosomal protein L15 (MG_169) + ribosomal protein L36 (MG_174) + ribosomal protein L17 (MG_178) + ribosomal protein L35 (MG_197) + ribosomal protein L20 (MG_198) + ribosomal protein L21 (MG_232) + ribosomal protein L27 (MG_234) + ribosomal protein L31 (MG_257) + ribosomal protein L33 (MG_325) + ribosomal protein L10 (MG_361) + ribosomal protein L7/L12 (MG_362) + ribosomal protein L32 (MG_363) + ribosomal protein L13 (MG_418) + ribosomal protein L28 (MG_426) + ribosomal protein L19 (MG_444) + ribosomal protein L34 (MG_466) + ribosomal protein L33 type 2 (MG_473); located in c
- 2 L-Lysine [c] => water [c] + L-lysyl-L-lysine [c] (ProteinPolymerization_LYS)
   enzyme: Protein polymerization (Lys), encoded by 16S ribosomal rRNA (MGrrnA16S) + ribosomal protein S2 (MG_070) + ribosomal protein S12 (MG_087) + ribosomal protein S7 (MG_088) + ribosomal protein S6 (MG_090) + ribosomal protein S18 (MG_092) + ribosomal protein S10 (MG_150) + ribosomal protein S19 (MG_155) + ribosomal protein S3 (MG_157) + ribosomal protein S17 (MG_160) + ribosomal protein S14 (MG_164) + ribosomal protein S8 (MG_165) + ribosomal protein S5 (MG_168) + ribosomal protein S13 (MG_175) + MG_176 + ribosomal protein S4 (MG_311) + ribosomal protein S9 (MG_417) + ribosomal protein S15 (MG_424) + ribosomal protein S16 (MG_446) + 30S ribosomal protein S21 (MG_481) + ribosomal protein S20 (MG_522) + 23S ribosomal rRNA (MGrrnA23S) + 5S ribosomal rRNA (MGrrnA5S) + ribosomal protein L11 (MG_081) + ribosomal protein L1 (MG_082) + ribosomal protein L9 (MG_093) + ribosomal protein L3 (MG_151) + ribosomal protein L4/L1 family (MG_152) + ribosomal protein L23 (MG_153) + ribosomal protein L2 (MG_154) + ribosomal protein L22 (MG_156) + ribosomal protein L16 (MG_158) + ribosomal protein L29 (MG_159) + ribosomal protein L14 (MG_161) + ribosomal protein L24 (MG_162) + ribosomal protein L5 (MG_163) + ribosomal protein L6 (MG_166) + ribosomal protein L18 (MG_167) + ribosomal protein L15 (MG_169) + ribosomal protein L36 (MG_174) + ribosomal protein L17 (MG_178) + ribosomal protein L35 (MG_197) + ribosomal protein L20 (MG_198) + ribosomal protein L21 (MG_232) + ribosomal protein L27 (MG_234) + ribosomal protein L31 (MG_257) + ribosomal protein L33 (MG_325) + ribosomal protein L10 (MG_361) + ribosomal protein L7/L12 (MG_362) + ribosomal protein L32 (MG_363) + ribosomal protein L13 (MG_418) + ribosomal protein L28 (MG_426) + ribosomal protein L19 (MG_444) + ribosomal protein L34 (MG_466) + ribosomal protein L33 type 2 (MG_473); located in c
- 2 L-Methionine [c] => water [c] + L-methionyl-L-methionine [c] (ProteinPolymerization_MET)
   enzyme: Protein polymerization (Met), encoded by 16S ribosomal rRNA (MGrrnA16S) + ribosomal protein S2 (MG_070) + ribosomal protein S12 (MG_087) + ribosomal protein S7 (MG_088) + ribosomal protein S6 (MG_090) + ribosomal protein S18 (MG_092) + ribosomal protein S10 (MG_150) + ribosomal protein S19 (MG_155) + ribosomal protein S3 (MG_157) + ribosomal protein S17 (MG_160) + ribosomal protein S14 (MG_164) + ribosomal protein S8 (MG_165) + ribosomal protein S5 (MG_168) + ribosomal protein S13 (MG_175) + MG_176 + ribosomal protein S4 (MG_311) + ribosomal protein S9 (MG_417) + ribosomal protein S15 (MG_424) + ribosomal protein S16 (MG_446) + 30S ribosomal protein S21 (MG_481) + ribosomal protein S20 (MG_522) + 23S ribosomal rRNA (MGrrnA23S) + 5S ribosomal rRNA (MGrrnA5S) + ribosomal protein L11 (MG_081) + ribosomal protein L1 (MG_082) + ribosomal protein L9 (MG_093) + ribosomal protein L3 (MG_151) + ribosomal protein L4/L1 family (MG_152) + ribosomal protein L23 (MG_153) + ribosomal protein L2 (MG_154) + ribosomal protein L22 (MG_156) + ribosomal protein L16 (MG_158) + ribosomal protein L29 (MG_159) + ribosomal protein L14 (MG_161) + ribosomal protein L24 (MG_162) + ribosomal protein L5 (MG_163) + ribosomal protein L6 (MG_166) + ribosomal protein L18 (MG_167) + ribosomal protein L15 (MG_169) + ribosomal protein L36 (MG_174) + ribosomal protein L17 (MG_178) + ribosomal protein L35 (MG_197) + ribosomal protein L20 (MG_198) + ribosomal protein L21 (MG_232) + ribosomal protein L27 (MG_234) + ribosomal protein L31 (MG_257) + ribosomal protein L33 (MG_325) + ribosomal protein L10 (MG_361) + ribosomal protein L7/L12 (MG_362) + ribosomal protein L32 (MG_363) + ribosomal protein L13 (MG_418) + ribosomal protein L28 (MG_426) + ribosomal protein L19 (MG_444) + ribosomal protein L34 (MG_466) + ribosomal protein L33 type 2 (MG_473); located in c
- 2 L-phenylalanine [c] => water [c] + L-phenylalanyl-L-phenylalanine [c] (ProteinPolymerization_PHE)
   enzyme: Protein polymerization (Phe), encoded by 16S ribosomal rRNA (MGrrnA16S) + ribosomal protein S2 (MG_070) + ribosomal protein S12 (MG_087) + ribosomal protein S7 (MG_088) + ribosomal protein S6 (MG_090) + ribosomal protein S18 (MG_092) + ribosomal protein S10 (MG_150) + ribosomal protein S19 (MG_155) + ribosomal protein S3 (MG_157) + ribosomal protein S17 (MG_160) + ribosomal protein S14 (MG_164) + ribosomal protein S8 (MG_165) + ribosomal protein S5 (MG_168) + ribosomal protein S13 (MG_175) + MG_176 + ribosomal protein S4 (MG_311) + ribosomal protein S9 (MG_417) + ribosomal protein S15 (MG_424) + ribosomal protein S16 (MG_446) + 30S ribosomal protein S21 (MG_481) + ribosomal protein S20 (MG_522) + 23S ribosomal rRNA (MGrrnA23S) + 5S ribosomal rRNA (MGrrnA5S) + ribosomal protein L11 (MG_081) + ribosomal protein L1 (MG_082) + ribosomal protein L9 (MG_093) + ribosomal protein L3 (MG_151) + ribosomal protein L4/L1 family (MG_152) + ribosomal protein L23 (MG_153) + ribosomal protein L2 (MG_154) + ribosomal protein L22 (MG_156) + ribosomal protein L16 (MG_158) + ribosomal protein L29 (MG_159) + ribosomal protein L14 (MG_161) + ribosomal protein L24 (MG_162) + ribosomal protein L5 (MG_163) + ribosomal protein L6 (MG_166) + ribosomal protein L18 (MG_167) + ribosomal protein L15 (MG_169) + ribosomal protein L36 (MG_174) + ribosomal protein L17 (MG_178) + ribosomal protein L35 (MG_197) + ribosomal protein L20 (MG_198) + ribosomal protein L21 (MG_232) + ribosomal protein L27 (MG_234) + ribosomal protein L31 (MG_257) + ribosomal protein L33 (MG_325) + ribosomal protein L10 (MG_361) + ribosomal protein L7/L12 (MG_362) + ribosomal protein L32 (MG_363) + ribosomal protein L13 (MG_418) + ribosomal protein L28 (MG_426) + ribosomal protein L19 (MG_444) + ribosomal protein L34 (MG_466) + ribosomal protein L33 type 2 (MG_473); located in c
- 2 L-Proline [c] => water [c] + L-prolyl-L-proline [c] (ProteinPolymerization_PRO)
   enzyme: Protein polymerization (Pro), encoded by 16S ribosomal rRNA (MGrrnA16S) + ribosomal protein S2 (MG_070) + ribosomal protein S12 (MG_087) + ribosomal protein S7 (MG_088) + ribosomal protein S6 (MG_090) + ribosomal protein S18 (MG_092) + ribosomal protein S10 (MG_150) + ribosomal protein S19 (MG_155) + ribosomal protein S3 (MG_157) + ribosomal protein S17 (MG_160) + ribosomal protein S14 (MG_164) + ribosomal protein S8 (MG_165) + ribosomal protein S5 (MG_168) + ribosomal protein S13 (MG_175) + MG_176 + ribosomal protein S4 (MG_311) + ribosomal protein S9 (MG_417) + ribosomal protein S15 (MG_424) + ribosomal protein S16 (MG_446) + 30S ribosomal protein S21 (MG_481) + ribosomal protein S20 (MG_522) + 23S ribosomal rRNA (MGrrnA23S) + 5S ribosomal rRNA (MGrrnA5S) + ribosomal protein L11 (MG_081) + ribosomal protein L1 (MG_082) + ribosomal protein L9 (MG_093) + ribosomal protein L3 (MG_151) + ribosomal protein L4/L1 family (MG_152) + ribosomal protein L23 (MG_153) + ribosomal protein L2 (MG_154) + ribosomal protein L22 (MG_156) + ribosomal protein L16 (MG_158) + ribosomal protein L29 (MG_159) + ribosomal protein L14 (MG_161) + ribosomal protein L24 (MG_162) + ribosomal protein L5 (MG_163) + ribosomal protein L6 (MG_166) + ribosomal protein L18 (MG_167) + ribosomal protein L15 (MG_169) + ribosomal protein L36 (MG_174) + ribosomal protein L17 (MG_178) + ribosomal protein L35 (MG_197) + ribosomal protein L20 (MG_198) + ribosomal protein L21 (MG_232) + ribosomal protein L27 (MG_234) + ribosomal protein L31 (MG_257) + ribosomal protein L33 (MG_325) + ribosomal protein L10 (MG_361) + ribosomal protein L7/L12 (MG_362) + ribosomal protein L32 (MG_363) + ribosomal protein L13 (MG_418) + ribosomal protein L28 (MG_426) + ribosomal protein L19 (MG_444) + ribosomal protein L34 (MG_466) + ribosomal protein L33 type 2 (MG_473); located in c
- 2 L-Serine [c] => water [c] + L-seryl-L-serine [c] (ProteinPolymerization_SER)
   enzyme: Protein polymerization (Ser), encoded by 16S ribosomal rRNA (MGrrnA16S) + ribosomal protein S2 (MG_070) + ribosomal protein S12 (MG_087) + ribosomal protein S7 (MG_088) + ribosomal protein S6 (MG_090) + ribosomal protein S18 (MG_092) + ribosomal protein S10 (MG_150) + ribosomal protein S19 (MG_155) + ribosomal protein S3 (MG_157) + ribosomal protein S17 (MG_160) + ribosomal protein S14 (MG_164) + ribosomal protein S8 (MG_165) + ribosomal protein S5 (MG_168) + ribosomal protein S13 (MG_175) + MG_176 + ribosomal protein S4 (MG_311) + ribosomal protein S9 (MG_417) + ribosomal protein S15 (MG_424) + ribosomal protein S16 (MG_446) + 30S ribosomal protein S21 (MG_481) + ribosomal protein S20 (MG_522) + 23S ribosomal rRNA (MGrrnA23S) + 5S ribosomal rRNA (MGrrnA5S) + ribosomal protein L11 (MG_081) + ribosomal protein L1 (MG_082) + ribosomal protein L9 (MG_093) + ribosomal protein L3 (MG_151) + ribosomal protein L4/L1 family (MG_152) + ribosomal protein L23 (MG_153) + ribosomal protein L2 (MG_154) + ribosomal protein L22 (MG_156) + ribosomal protein L16 (MG_158) + ribosomal protein L29 (MG_159) + ribosomal protein L14 (MG_161) + ribosomal protein L24 (MG_162) + ribosomal protein L5 (MG_163) + ribosomal protein L6 (MG_166) + ribosomal protein L18 (MG_167) + ribosomal protein L15 (MG_169) + ribosomal protein L36 (MG_174) + ribosomal protein L17 (MG_178) + ribosomal protein L35 (MG_197) + ribosomal protein L20 (MG_198) + ribosomal protein L21 (MG_232) + ribosomal protein L27 (MG_234) + ribosomal protein L31 (MG_257) + ribosomal protein L33 (MG_325) + ribosomal protein L10 (MG_361) + ribosomal protein L7/L12 (MG_362) + ribosomal protein L32 (MG_363) + ribosomal protein L13 (MG_418) + ribosomal protein L28 (MG_426) + ribosomal protein L19 (MG_444) + ribosomal protein L34 (MG_466) + ribosomal protein L33 type 2 (MG_473); located in c
- 2 L-Threonine [c] => water [c] + L-threonyl-L-threonine [c] (ProteinPolymerization_THR)
   enzyme: Protein polymerization (Thr), encoded by 16S ribosomal rRNA (MGrrnA16S) + ribosomal protein S2 (MG_070) + ribosomal protein S12 (MG_087) + ribosomal protein S7 (MG_088) + ribosomal protein S6 (MG_090) + ribosomal protein S18 (MG_092) + ribosomal protein S10 (MG_150) + ribosomal protein S19 (MG_155) + ribosomal protein S3 (MG_157) + ribosomal protein S17 (MG_160) + ribosomal protein S14 (MG_164) + ribosomal protein S8 (MG_165) + ribosomal protein S5 (MG_168) + ribosomal protein S13 (MG_175) + MG_176 + ribosomal protein S4 (MG_311) + ribosomal protein S9 (MG_417) + ribosomal protein S15 (MG_424) + ribosomal protein S16 (MG_446) + 30S ribosomal protein S21 (MG_481) + ribosomal protein S20 (MG_522) + 23S ribosomal rRNA (MGrrnA23S) + 5S ribosomal rRNA (MGrrnA5S) + ribosomal protein L11 (MG_081) + ribosomal protein L1 (MG_082) + ribosomal protein L9 (MG_093) + ribosomal protein L3 (MG_151) + ribosomal protein L4/L1 family (MG_152) + ribosomal protein L23 (MG_153) + ribosomal protein L2 (MG_154) + ribosomal protein L22 (MG_156) + ribosomal protein L16 (MG_158) + ribosomal protein L29 (MG_159) + ribosomal protein L14 (MG_161) + ribosomal protein L24 (MG_162) + ribosomal protein L5 (MG_163) + ribosomal protein L6 (MG_166) + ribosomal protein L18 (MG_167) + ribosomal protein L15 (MG_169) + ribosomal protein L36 (MG_174) + ribosomal protein L17 (MG_178) + ribosomal protein L35 (MG_197) + ribosomal protein L20 (MG_198) + ribosomal protein L21 (MG_232) + ribosomal protein L27 (MG_234) + ribosomal protein L31 (MG_257) + ribosomal protein L33 (MG_325) + ribosomal protein L10 (MG_361) + ribosomal protein L7/L12 (MG_362) + ribosomal protein L32 (MG_363) + ribosomal protein L13 (MG_418) + ribosomal protein L28 (MG_426) + ribosomal protein L19 (MG_444) + ribosomal protein L34 (MG_466) + ribosomal protein L33 type 2 (MG_473); located in c
- 2 L-tryptophan [c] => water [c] + L-trytophanyl-L-trytophan [c] (ProteinPolymerization_TRP)
   enzyme: Protein polymerization (Trp), encoded by 16S ribosomal rRNA (MGrrnA16S) + ribosomal protein S2 (MG_070) + ribosomal protein S12 (MG_087) + ribosomal protein S7 (MG_088) + ribosomal protein S6 (MG_090) + ribosomal protein S18 (MG_092) + ribosomal protein S10 (MG_150) + ribosomal protein S19 (MG_155) + ribosomal protein S3 (MG_157) + ribosomal protein S17 (MG_160) + ribosomal protein S14 (MG_164) + ribosomal protein S8 (MG_165) + ribosomal protein S5 (MG_168) + ribosomal protein S13 (MG_175) + MG_176 + ribosomal protein S4 (MG_311) + ribosomal protein S9 (MG_417) + ribosomal protein S15 (MG_424) + ribosomal protein S16 (MG_446) + 30S ribosomal protein S21 (MG_481) + ribosomal protein S20 (MG_522) + 23S ribosomal rRNA (MGrrnA23S) + 5S ribosomal rRNA (MGrrnA5S) + ribosomal protein L11 (MG_081) + ribosomal protein L1 (MG_082) + ribosomal protein L9 (MG_093) + ribosomal protein L3 (MG_151) + ribosomal protein L4/L1 family (MG_152) + ribosomal protein L23 (MG_153) + ribosomal protein L2 (MG_154) + ribosomal protein L22 (MG_156) + ribosomal protein L16 (MG_158) + ribosomal protein L29 (MG_159) + ribosomal protein L14 (MG_161) + ribosomal protein L24 (MG_162) + ribosomal protein L5 (MG_163) + ribosomal protein L6 (MG_166) + ribosomal protein L18 (MG_167) + ribosomal protein L15 (MG_169) + ribosomal protein L36 (MG_174) + ribosomal protein L17 (MG_178) + ribosomal protein L35 (MG_197) + ribosomal protein L20 (MG_198) + ribosomal protein L21 (MG_232) + ribosomal protein L27 (MG_234) + ribosomal protein L31 (MG_257) + ribosomal protein L33 (MG_325) + ribosomal protein L10 (MG_361) + ribosomal protein L7/L12 (MG_362) + ribosomal protein L32 (MG_363) + ribosomal protein L13 (MG_418) + ribosomal protein L28 (MG_426) + ribosomal protein L19 (MG_444) + ribosomal protein L34 (MG_466) + ribosomal protein L33 type 2 (MG_473); located in c
- 2 L-tyrosine [c] => water [c] + L-tyrosyl-L-tyrosine [c] (ProteinPolymerization_TYR)
   enzyme: Protein polymerization (Tyr), encoded by 16S ribosomal rRNA (MGrrnA16S) + ribosomal protein S2 (MG_070) + ribosomal protein S12 (MG_087) + ribosomal protein S7 (MG_088) + ribosomal protein S6 (MG_090) + ribosomal protein S18 (MG_092) + ribosomal protein S10 (MG_150) + ribosomal protein S19 (MG_155) + ribosomal protein S3 (MG_157) + ribosomal protein S17 (MG_160) + ribosomal protein S14 (MG_164) + ribosomal protein S8 (MG_165) + ribosomal protein S5 (MG_168) + ribosomal protein S13 (MG_175) + MG_176 + ribosomal protein S4 (MG_311) + ribosomal protein S9 (MG_417) + ribosomal protein S15 (MG_424) + ribosomal protein S16 (MG_446) + 30S ribosomal protein S21 (MG_481) + ribosomal protein S20 (MG_522) + 23S ribosomal rRNA (MGrrnA23S) + 5S ribosomal rRNA (MGrrnA5S) + ribosomal protein L11 (MG_081) + ribosomal protein L1 (MG_082) + ribosomal protein L9 (MG_093) + ribosomal protein L3 (MG_151) + ribosomal protein L4/L1 family (MG_152) + ribosomal protein L23 (MG_153) + ribosomal protein L2 (MG_154) + ribosomal protein L22 (MG_156) + ribosomal protein L16 (MG_158) + ribosomal protein L29 (MG_159) + ribosomal protein L14 (MG_161) + ribosomal protein L24 (MG_162) + ribosomal protein L5 (MG_163) + ribosomal protein L6 (MG_166) + ribosomal protein L18 (MG_167) + ribosomal protein L15 (MG_169) + ribosomal protein L36 (MG_174) + ribosomal protein L17 (MG_178) + ribosomal protein L35 (MG_197) + ribosomal protein L20 (MG_198) + ribosomal protein L21 (MG_232) + ribosomal protein L27 (MG_234) + ribosomal protein L31 (MG_257) + ribosomal protein L33 (MG_325) + ribosomal protein L10 (MG_361) + ribosomal protein L7/L12 (MG_362) + ribosomal protein L32 (MG_363) + ribosomal protein L13 (MG_418) + ribosomal protein L28 (MG_426) + ribosomal protein L19 (MG_444) + ribosomal protein L34 (MG_466) + ribosomal protein L33 type 2 (MG_473); located in c
- 2 L-Valine [c] => water [c] + L-valyl-L-valine [c] (ProteinPolymerization_VAL)
   enzyme: Protein polymerization (Val), encoded by 16S ribosomal rRNA (MGrrnA16S) + ribosomal protein S2 (MG_070) + ribosomal protein S12 (MG_087) + ribosomal protein S7 (MG_088) + ribosomal protein S6 (MG_090) + ribosomal protein S18 (MG_092) + ribosomal protein S10 (MG_150) + ribosomal protein S19 (MG_155) + ribosomal protein S3 (MG_157) + ribosomal protein S17 (MG_160) + ribosomal protein S14 (MG_164) + ribosomal protein S8 (MG_165) + ribosomal protein S5 (MG_168) + ribosomal protein S13 (MG_175) + MG_176 + ribosomal protein S4 (MG_311) + ribosomal protein S9 (MG_417) + ribosomal protein S15 (MG_424) + ribosomal protein S16 (MG_446) + 30S ribosomal protein S21 (MG_481) + ribosomal protein S20 (MG_522) + 23S ribosomal rRNA (MGrrnA23S) + 5S ribosomal rRNA (MGrrnA5S) + ribosomal protein L11 (MG_081) + ribosomal protein L1 (MG_082) + ribosomal protein L9 (MG_093) + ribosomal protein L3 (MG_151) + ribosomal protein L4/L1 family (MG_152) + ribosomal protein L23 (MG_153) + ribosomal protein L2 (MG_154) + ribosomal protein L22 (MG_156) + ribosomal protein L16 (MG_158) + ribosomal protein L29 (MG_159) + ribosomal protein L14 (MG_161) + ribosomal protein L24 (MG_162) + ribosomal protein L5 (MG_163) + ribosomal protein L6 (MG_166) + ribosomal protein L18 (MG_167) + ribosomal protein L15 (MG_169) + ribosomal protein L36 (MG_174) + ribosomal protein L17 (MG_178) + ribosomal protein L35 (MG_197) + ribosomal protein L20 (MG_198) + ribosomal protein L21 (MG_232) + ribosomal protein L27 (MG_234) + ribosomal protein L31 (MG_257) + ribosomal protein L33 (MG_325) + ribosomal protein L10 (MG_361) + ribosomal protein L7/L12 (MG_362) + ribosomal protein L32 (MG_363) + ribosomal protein L13 (MG_418) + ribosomal protein L28 (MG_426) + ribosomal protein L19 (MG_444) + ribosomal protein L34 (MG_466) + ribosomal protein L33 type 2 (MG_473); located in c
- Ap-Ap [c] + ATP [c] + 2 water [c] => ADP [c] + 2 AMP [c] + 2 hydrogen ion [c] + phosphate [c] (RNACleavage_DeaD_AMP)
   enzyme: RNA cleavage (AMP), encoded by ATP-dependent RNA helicase (MG_425); located in c
- ATP [c] + Cp-Cp [c] + 2 water [c] => ADP [c] + 2 CMP [c] + 2 hydrogen ion [c] + phosphate [c] (RNACleavage_DeaD_CMP)
   enzyme: RNA cleavage (CMP), encoded by ATP-dependent RNA helicase (MG_425); located in c
- ATP [c] + Gp-Gp [c] + 2 water [c] => ADP [c] + 2 GMP [c] + 2 hydrogen ion [c] + phosphate [c] (RNACleavage_DeaD_GMP)
   enzyme: RNA cleavage (GMP), encoded by ATP-dependent RNA helicase (MG_425); located in c
- ATP [c] + 2 water [c] + Up-Up [c] => ADP [c] + 2 hydrogen ion [c] + phosphate [c] + 2 UMP [c] (RNACleavage_DeaD_UMP)
   enzyme: RNA cleavage (UMP), encoded by ATP-dependent RNA helicase (MG_425); located in c
- Ap-Ap [c] + water [c] => 2 AMP [c] + hydrogen ion [c] (RNACleavage_RNAseIII_AMP)
   enzyme: RNA cleavage (AMP), encoded by ribonuclease III (MG_367); located in c
- Cp-Cp [c] + water [c] => 2 CMP [c] + hydrogen ion [c] (RNACleavage_RNAseIII_CMP)
   enzyme: RNA cleavage (CMP), encoded by ribonuclease III (MG_367); located in c
- Gp-Gp [c] + water [c] => 2 GMP [c] + hydrogen ion [c] (RNACleavage_RNAseIII_GMP)
   enzyme: RNA cleavage (GMP), encoded by ribonuclease III (MG_367); located in c
- water [c] + Up-Up [c] => hydrogen ion [c] + 2 UMP [c] (RNACleavage_RNAseIII_UMP)
   enzyme: RNA cleavage (UMP), encoded by ribonuclease III (MG_367); located in c
- Ap-Ap [c] + water [c] => 2 AMP [c] + hydrogen ion [c] (RNACleavage_RNAseJ_AMP)
   enzyme: RNA cleavage (AMP), encoded by ribonuclease J (MG_139); located in c
- Cp-Cp [c] + water [c] => 2 CMP [c] + hydrogen ion [c] (RNACleavage_RNAseJ_CMP)
   enzyme: RNA cleavage (CMP), encoded by ribonuclease J (MG_139); located in c
- Gp-Gp [c] + water [c] => 2 GMP [c] + hydrogen ion [c] (RNACleavage_RNAseJ_GMP)
   enzyme: RNA cleavage (GMP), encoded by ribonuclease J (MG_139); located in c
- water [c] + Up-Up [c] => hydrogen ion [c] + 2 UMP [c] (RNACleavage_RNAseJ_UMP)
   enzyme: RNA cleavage (UMP), encoded by ribonuclease J (MG_139); located in c
- Ap-Ap [c] + water [c] => 2 AMP [c] + hydrogen ion [c] (RNACleavage_RNAseP_AMP)
   enzyme: RNA cleavage (AMP), encoded by Rnase P RNA, MCS5, M1 RNA (MG_0003) + ribonuclease P protein component (MG_465); located in c
- Cp-Cp [c] + water [c] => 2 CMP [c] + hydrogen ion [c] (RNACleavage_RNAseP_CMP)
   enzyme: RNA cleavage (CMP), encoded by Rnase P RNA, MCS5, M1 RNA (MG_0003) + ribonuclease P protein component (MG_465); located in c
- Gp-Gp [c] + water [c] => 2 GMP [c] + hydrogen ion [c] (RNACleavage_RNAseP_GMP)
   enzyme: RNA cleavage (GMP), encoded by Rnase P RNA, MCS5, M1 RNA (MG_0003) + ribonuclease P protein component (MG_465); located in c
- water [c] + Up-Up [c] => hydrogen ion [c] + 2 UMP [c] (RNACleavage_RNAseP_UMP)
   enzyme: RNA cleavage (UMP), encoded by Rnase P RNA, MCS5, M1 RNA (MG_0003) + ribonuclease P protein component (MG_465); located in c
- Ap-Ap [c] + water [c] => 2 AMP [c] + hydrogen ion [c] (RNACleavage_RNAseR_AMP)
   enzyme: RNA cleavage (AMP), encoded by ribonuclease R (MG_104); located in c
- Cp-Cp [c] + water [c] => 2 CMP [c] + hydrogen ion [c] (RNACleavage_RNAseR_CMP)
   enzyme: RNA cleavage (CMP), encoded by ribonuclease R (MG_104); located in c
- Gp-Gp [c] + water [c] => 2 GMP [c] + hydrogen ion [c] (RNACleavage_RNAseR_GMP)
   enzyme: RNA cleavage (GMP), encoded by ribonuclease R (MG_104); located in c
- water [c] + Up-Up [c] => hydrogen ion [c] + 2 UMP [c] (RNACleavage_RNAseR_UMP)
   enzyme: RNA cleavage (UMP), encoded by ribonuclease R (MG_104); located in c
- Ap-Ap [c] + GTP [c] + 2 water [c] => 2 AMP [c] + GDP [c] + 2 hydrogen ion [c] + phosphate [c] (RNACleavage_RsgA_AMP)
   enzyme: RNA cleavage (AMP), encoded by ribosome small subunit-dependent GTPase A (MG_110); located in c
- Cp-Cp [c] + GTP [c] + 2 water [c] => 2 CMP [c] + GDP [c] + 2 hydrogen ion [c] + phosphate [c] (RNACleavage_RsgA_CMP)
   enzyme: RNA cleavage (CMP), encoded by ribosome small subunit-dependent GTPase A (MG_110); located in c
- Gp-Gp [c] + GTP [c] + 2 water [c] => GDP [c] + 2 GMP [c] + 2 hydrogen ion [c] + phosphate [c] (RNACleavage_RsgA_GMP)
   enzyme: RNA cleavage (GMP), encoded by ribosome small subunit-dependent GTPase A (MG_110); located in c
- GTP [c] + 2 water [c] + Up-Up [c] => GDP [c] + 2 hydrogen ion [c] + phosphate [c] + 2 UMP [c] (RNACleavage_RsgA_UMP)
   enzyme: RNA cleavage (UMP), encoded by ribosome small subunit-dependent GTPase A (MG_110); located in c
- AMP [c] + ATP [c] => Ap-Ap [c] + diphosphate [c] (RnaPolymerization_ATP)
   enzyme: RNA polymerization (ATP), encoded by DNA-directed RNA polymerase, delta subunit (MG_022) + DNA-directed RNA polymerase, alpha subunit (MG_177) + DNA-directed RNA polymerase, beta subunit (MG_340) + DNA-directed RNA polymerase, beta subunit (MG_341); located in c
- CMP [c] + CTP [c] => Cp-Cp [c] + diphosphate [c] (RnaPolymerization_CTP)
   enzyme: RNA polymerization (CTP), encoded by DNA-directed RNA polymerase, delta subunit (MG_022) + DNA-directed RNA polymerase, alpha subunit (MG_177) + DNA-directed RNA polymerase, beta subunit (MG_340) + DNA-directed RNA polymerase, beta subunit (MG_341); located in c
- GMP [c] + GTP [c] => Gp-Gp [c] + diphosphate [c] (RnaPolymerization_GTP)
   enzyme: RNA polymerization (GTP), encoded by DNA-directed RNA polymerase, delta subunit (MG_022) + DNA-directed RNA polymerase, alpha subunit (MG_177) + DNA-directed RNA polymerase, beta subunit (MG_340) + DNA-directed RNA polymerase, beta subunit (MG_341); located in c
- UMP [c] + UTP [c] => diphosphate [c] + Up-Up [c] (RnaPolymerization_UTP)
   enzyme: RNA polymerization (UTP), encoded by DNA-directed RNA polymerase, delta subunit (MG_022) + DNA-directed RNA polymerase, alpha subunit (MG_177) + DNA-directed RNA polymerase, beta subunit (MG_340) + DNA-directed RNA polymerase, beta subunit (MG_341); located in c
- dAp-dAp [c] + water [c] => 2 dAMP [c] + hydrogen ion [c] (TatD_dAMP)
   enzyme: deoxyribonuclease (dAMP), encoded by deoxyribonuclease (MG_009); located in c
- dCp-dCp [c] + water [c] => 2 dCMP [c] + hydrogen ion [c] (TatD_dCMP)
   enzyme: deoxyribonuclease (dCMP), encoded by deoxyribonuclease (MG_009); located in c
- dGp-dGp [c] + water [c] => 2 dGMP [c] + hydrogen ion [c] (TatD_dGMP)
   enzyme: deoxyribonuclease (dGMP), encoded by deoxyribonuclease (MG_009); located in c
